Lipoprotein biosynthesis (diacylglyceryl transfer) in Salmonella paratyphi B (strain ATCC BAA-1250 / SPB7)

Class: Protein modification

Member: Phosphatidylglycerol--prolipoprotein diacylglyceryl transferase, gene lgt (SPAB_03734), UniProt A9N2L8, EC 2.5.1.145
  L-cysteinyl-[prolipoprotein] + a 1,2-diacyl-sn-glycero-3-phospho-(1'-sn-glycerol) = an S-1,2-diacyl-sn-glyceryl-L-cysteinyl-[prolipoprotein] + sn-glycerol 1-phosphate + H(+) [RHEA:56712]
  Location: Cell inner membrane; Multi-pass membrane protein
  Function: Catalyzes the transfer of the diacylglyceryl group from phosphatidylglycerol to the sulfhydryl group of the N-terminal cysteine of a prolipoprotein, the first step in the formation of mature lipoproteins.
  Evidence for the pathway: by sequence model
